Reaction catalysed:
- endohydrolysis of (1->3)-alpha-L-fucoside linkages in fucan

This is EC 3.2.1.211, endo-(1->3)-fucoidanase.
Other names: alpha-L-fucosidase; poly(1,3-alpha-L-fucoside-2/4-sulfate) glycanohydrolase
Class: Hydrolases (EC 3.-.-.-) > Glycosylases (EC 3.2.-.-) > Glycosidases, i.e. enzymes hydrolyzing O- and S-glycosyl compounds (EC 3.2.1.-)
Comments:
- The enzyme specifically hydrolyzes (1->3)-alpha-L-fucoside linkages in fucan.
- Fucans are found mainly in different species of seaweed and are sulfated polysaccharides with a backbone of (1->3)-linked or alternating (1->3)- and (1->4)-linked alpha-L-fucopyranosyl residues.
- In the literature, the sulfated polysaccharides are often called fucoidans.
- Fucoidans include polysaccharides with a relatively low proportion of fucose and some polysaccharides that have a backbone composed of other saccharides with fucose in the branching side chains.
- The sulfation of the alpha-L-fucopyranosyl residues may occur at positions 2 and 4.
- The enzyme degrades fucan to sulfated alpha-L-fucooligosaccharides but neither L-fucose nor small fucooligosaccharides are produced.
- Formerly EC 3.2.1.44.
